KMT2C (Homo sapiens): relations recorded in Comparative Toxicogenomics Database
Pathway Commons computed the links between genes from records about chemicals. Many just mean that two genes share a chemical or a treatment in the cited papers.

KMT2C controls expression of EZH2 [PMID 25088689]; HOTAIR [PMID 24533973].
KMT2C has its expression controlled by AR.
KMT2C has its state changed by ADIPOQ [PMID 19081562, 25088689, 25725483, 27182052]; AKR1C3 [PMID 19010312, 20036328, 25088689, 25725483, 27182052]; AQP7 [PMID 11972053, 32406909]; AQP9 [PMID 11972053, 19341753, 32406909]; AS3MT [PMID 28537708, 32406909]; BMP15 [PMID 22366471, 25088689, 25725483, 27182052]; BMP2 [PMID 23313114, 25088689, 25725483, 27182052]; CGA [PMID 19501113, 20378682, 22451503, 25088689, 25725483, 27182052]; CGB3 [PMID 8263139, 18191855, 19368227, 20130263, 22429990, 22461451 and 4 more]; CGB5 [PMID 8263139, 18191855, 19368227, 20130263, 22429990, 22461451 and 4 more]; CGB8 [PMID 8263139, 18191855, 19368227, 20130263, 22429990, 22461451 and 4 more]; COMT [PMID 15288375, 25088689, 25725483, 27182052]; CTSL [PMID 23968587, 32406909]; CYP19A1 [PMID 9435150, 16024248, 16030167, 16054388, 16569475, 21259292 and 6 more]; CYP1A1 [PMID 25088689, 25725483, 27182052, 31374317]; CYP2C19 [PMID 9714305, 25088689, 25725483, 27182052]; ESR1 [PMID 16061840, 25088689, 25725483, 27182052]; ESRRA [PMID 20351196, 25088689, 25725483, 27182052]; FGF8 [PMID 25088689, 25725483, 27182052]; FGF9 [PMID 22798350, 25088689, 25725483, 27182052]; FSHB [PMID 8263139, 17028438, 18535249, 19081562, 19501113, 22067323 and 14 more]; GDF9 [PMID 22366471, 25088689, 25725483, 27182052]; GSTO1 [PMID 16930657, 32406909]; HSD17B1 [PMID 16054388, 18855374, 25088689, 25725483, 27182052]; HSD17B12 [PMID 16166196, 17280614, 17641292, 25088689, 25725483, 27182052].
KMT2C has its state changed by HSD17B2 [PMID 16054388, 25088689, 25725483, 27182052]; HSD17B4 [PMID 16054388, 25088689, 25725483, 27182052]; HSD17B7 [PMID 16054388, 25088689, 25725483, 27182052]; IGF1 [PMID 17656051, 19081562, 21239528, 21315524, 22798350, 23152920 and 4 more]; IGF2 [PMID 24055520, 25088689, 25725483, 27182052]; LHB [PMID 8263139, 19394185, 23433069, 25088689, 25725483, 27182052]; NAMPT [PMID 23315983, 25088689, 25725483, 27182052]; PNP [PMID 12928150, 19248796, 32406909]; PRL [PMID 2943108, 12650681, 25088689, 25725483, 27182052]; SLCO1B1 [PMID 16479312, 32406909]; SULT1E1 [PMID 25088689, 25725483, 27182052]; TGFB1 [PMID 18635743, 25088689, 25725483, 27182052]; TNF [PMID 16030167, 25088689, 25725483, 27182052].
KMT2C is affected by (-)-epigallocatechin 3-gallate [PMID 22079256]; 17beta-estradiol [PMID 23019147, 25088689, 25725483, 27182052, 32030086, 32145629]; 2,3,7,8-tetrachlorodibenzodioxine [PMID 19684285, 20055451, 21354282]; Arsenic Trioxide [PMID 22521957]; CGP 52608 [PMID 28238834]; Delta(9)-tetrahydrocannabinol [PMID 16597638, 29691375]; FR900359 [PMID 37730182]; Lactic Acid [PMID 30851411]; Mecamylamine [PMID 12588870]; Nicotine [PMID 12588870]; aflatoxin B1 [PMID 27153756]; all-trans-retinoic acid [PMID 17185360, 17428788, 17761849, 17851529, 24174538, 25913784 and 1 more]; aristolochic acid A [PMID 33212167]; arsenite(3-) [PMID 32406909]; benzo[a]pyrene [PMID 20106945, 21632981, 30157460]; benzo[a]pyrene diol epoxide I [PMID 19150397]; bisphenol A [PMID 25088689, 25725483, 27182052, 28196854, 32030086, 36232920 and 1 more]; caffeine [PMID 35688186]; cisplatin [PMID 27392435, 27594783]; copper(II) sulfate [PMID 19549813]; dicrotophos [PMID 28302478]; diethylstilbestrol [PMID 24533973, 25088689]; doxorubicin [PMID 29803840]; ethanol [PMID 23378141, 35149083]; folic acid [PMID 23378141].
KMT2C is affected by gallic acid [PMID 34408198]; ozone [PMID 35430440]; potassium chromate [PMID 22079256]; sunitinib [PMID 31533062]; tubocurarine [PMID 12588870]; urethane [PMID 28818685]; valproic acid [PMID 25979313, 29154799]; vorinostat [PMID 27188386].
KMT2C is in a complex with EZH2; G3BP1; HOTAIR; HOXB9; HOXC6; RORA.